Cyclin B1‐MAD1 interaction promotes checkpoint signaling at kinetochores
Spindle checkpoint: trapped by the corona, cyclin B1 goes MAD . Carlos Conde, et al. EMBO J. 2020 Jun 17;39(12):e105279. PMC7298284, F1

Cyclin B1‐CDK1 is imported into the prophase nucleus, where cyclin B1 binds to the MAD1 N‐terminus (i) and CDK1 phosphorylates the APC/C, which results in APC/C activation (ii). Cyclin B1 binding to MAD1 releases MAD1 along with MAD2 from the inner nuclear pore component TPR, perhaps by locally potentiating MPS1 activity toward TPR (i, iii). Free MAD1‐MAD2 is then recruited to the outer kinetochore by BUB1 to catalyze assembly of the MCC (iv), which is needed to antagonize rising APC/C activity (v). An MPS1 phosphorylation cascade plays a key role in SAC signaling: Phospho‐KNL1 recruits BUB1, phospho‐BUB1 recruits MAD1, and phosphorylation of the MAD1 C‐terminus is needed for MCC catalysis (iv). Cyclin B1‐CDK1 in turn phosphorylates MPS1 to promote its kinetochore localization and BUB1 to prime it for MPS1 phosphorylation. Thus, feedback between MPS1 and cyclin B1‐CDK1 activities ensures efficient SAC activation. In early prometaphase, kinetochores assemble an outermost domain, the corona, which facilitates microtubule capture (vi). Cyclin B1 anchors the MAD1 N‐terminus in the corona, and the highly elongated shape of the MAD1 coiled‐coil may allow its C‐terminus (and the associated MAD2) to reach the outer kinetochore to participate in MCC assembly. Since kinetochore recruitment of corona‐anchored MAD1‐MAD2 no longer depends on the KNL1‐BUB1 pathway, MAD1‐MAD2 can persist at kinetochores to catalyze MCC assembly even when MPS1 activity is decreased with small molecule inhibitors (“low MPS1 activity”). Thus, corona‐localized MAD1‐MAD2 makes SAC signaling more robust. This may become physiologically relevant when a single unattached kinetochore in late prometaphase needs to generate a strong enough checkpoint signal to inhibit the APC/C until that last chromosome is incorporated into the spindle.

Text mining of the figure suggests these Homo sapiens genes: CCNB1, TPR, APC, CDK1, MCC, BUB3, KNL1, NDC80, NUF2
